Organism: Mus musculus
Source: CORUM 5.0

Subunits:
- Efnb1
- Nherf1
- Ptpn13
- Wwtr1

Complex: Efnb1-Ptpn13-Slc9a3r1-Wwtr1 complex